Reaction: (2R,3S)-tartrate + H(+) + NAD(+) = NADH + (2S)-2-hydroxy-3-oxosuccinic acid
Mass and charge balanced.
Compounds:
- (2R,3S)-tartrate (MNXM1031; chebi:30928), C4H4O6, charge -2, SMILES O=C([O-])[C@@H](O)[C@@H](O)C(=O)[O-]
- H(+) (MNXM1; mnx:PROTON), H, charge 1, SMILES [H+]
- NAD(+) (MNXM8; chebi:57540), C21H26N7O14P2, charge -1, SMILES NC(=O)C1=CC=C[N+]([C@@H]2O[C@H](COP(=O)([O-])OP(=O)([O-])OC[C@H]3O[C@@H](N4C=NC5=C4N=CN=C5N)[C@H](O)[C@@H]3O)[C@@H](O)[C@H]2O)=C1
- NADH (MNXM10; chebi:57945), C21H27N7O14P2, charge -2, SMILES NC(=O)C1=CN([C@@H]2O[C@H](COP(=O)([O-])OP(=O)([O-])OC[C@H]3O[C@@H](N4C=NC5=C4N=CN=C5N)[C@H](O)[C@@H]3O)[C@@H](O)[C@H]2O)C=CC1
- (2S)-2-hydroxy-3-oxosuccinic acid (MNXM30922; chebi:49013), C4H4O6, charge 0, SMILES O=C(O)C(=O)[C@H](O)C(=O)O

The same reaction in each source database:
- MetaCyc: meso-tartrate + NAD+ <=> (3S)-oxaloglycolate + NADH + H+

Names: tartrate dehydrogenase
EC numbers: 1.1.1.93 (tartrate dehydrogenase)
Source identifiers: MetaCyc RXN-8643
MetaNetX MNXR195586
